phosphatidylinositol 4-phosphate
Type: small molecule
Organism: Homo sapiens
Identifier: CHEBI:37530

Targets:
- phosphatidylinositol 4-phosphate (small molecule) up-regulates Receptor_mediated_ endocytosis (phenotype) (indirect). PMID 22253445
- phosphatidylinositol 4-phosphate (small molecule) up-regulates the activity of DOP1A-MON2, golgi-endosome traffic complex (complex) by binding. PMID 31324770